Glycolactin (UniProt P59760, BMDBP00588)

Organism: Bos taurus
Type: enzyme
EC: 3.1.27.-
General function: Involved in antioxidant activity
Specific function: Manifests poly C-specific RNase activity toward yeast tRNA, elicits a dose-dependent inhibition of cell-free translation, inhibits formation of superoxide ions in vitro and inhibits the hemagglutinating activities of soybean lectin and Ricinus communis agglutinin 120. Inhibits HIV-1 reverse transcriptase.

Associated metabolites:
Superoxide